CDK11A: pathway-derived functional interactions
Reactome functional interaction network. Organism: Homo sapiens.

- CDK11A is acted on by [expression control] CREB1, ELF1, ETS1, SRF.